Organism: Shigella dysenteriae serotype 1 (strain Sd197)

Sub-pathway: chorismate from D-erythrose 4-phosphate and phosphoenolpyruvate
Step 2 of 7: 3-dehydroquinate synthase, gene aroB (SDY_3690), UniProt Q32AK1, EC 4.2.3.4
  7-phospho-2-dehydro-3-deoxy-D-arabino-heptonate = 3-dehydroquinate + phosphate [RHEA:21968]
  Cofactors: Co(2+), Zn(2+), NAD(+)
  Location: Cytoplasm
  Evidence for the pathway: by sequence model
Step 3 of 7: 3-dehydroquinate dehydratase, gene aroD (SDY_1474), UniProt Q32GE2, EC 4.2.1.10
  3-dehydroquinate = 3-dehydroshikimate + H2O [RHEA:21096]
  Evidence for the pathway: by sequence model
Step 4 of 7: Shikimate dehydrogenase (NADP(+)), gene aroE (SDY_3458), UniProt Q32B68, EC 1.1.1.25
  shikimate + NADP(+) = 3-dehydroshikimate + NADPH + H(+) [RHEA:17737]
  Function: Involved in the biosynthesis of the chorismate, which leads to the biosynthesis of aromatic amino acids. Catalyzes the reversible NADPH linked reduction of 3-dehydroshikimate (DHSA) to yield shikimate (SA).
  Evidence for the pathway: by sequence model
Step 4 of 7: Quinate/shikimate dehydrogenase, gene ydiB (SDY_1475), UniProt Q32GE1, EC 1.1.1.282
  L-quinate + NAD(+) = 3-dehydroquinate + NADH + H(+) [RHEA:22364]
  L-quinate + NADP(+) = 3-dehydroquinate + NADPH + H(+) [RHEA:18425]
  shikimate + NADP(+) = 3-dehydroshikimate + NADPH + H(+) [RHEA:17737]
  shikimate + NAD(+) = 3-dehydroshikimate + NADH + H(+) [RHEA:17741]
  Evidence for the pathway: by sequence model
Step 5 of 7: Shikimate kinase 1, gene aroK (SDY_3689), UniProt Q32AK2, EC 2.7.1.71
  shikimate + ATP = 3-phosphoshikimate + ADP + H(+) [RHEA:13121]
  Cofactors: Mg(2+)
  Location: Cytoplasm
  Evidence for the pathway: by sequence model
Step 5 of 7: Shikimate kinase 2, gene aroL (SDY_0355), UniProt Q32JD7, EC 2.7.1.71
  shikimate + ATP = 3-phosphoshikimate + ADP + H(+) [RHEA:13121]
  Cofactors: Mg(2+)
  Location: Cytoplasm
  Function: Catalyzes the specific phosphorylation of the 3-hydroxyl group of shikimic acid using ATP as a cosubstrate.
  Evidence for the pathway: by sequence model
Step 6 of 7: 3-phosphoshikimate 1-carboxyvinyltransferase, gene aroA (SDY_2353), UniProt Q32E25, EC 2.5.1.19
  3-phosphoshikimate + phosphoenolpyruvate => 5-O-(1-carboxyvinyl)-3-phosphoshikimate + phosphate [RHEA:21256]
  Location: Cytoplasm
  Function: Catalyzes the transfer of the enolpyruvyl moiety of phosphoenolpyruvate (PEP) to the 5-hydroxyl of shikimate-3-phosphate (S3P) to produce enolpyruvyl shikimate-3-phosphate and inorganic phosphate.
  Evidence for the pathway: by sequence model
Step 7 of 7: Chorismate synthase, gene aroC (SDY_2528), UniProt Q32DK8, EC 4.2.3.5
  5-O-(1-carboxyvinyl)-3-phosphoshikimate = chorismate + phosphate [RHEA:21020]
  Cofactors: FMNH2
  Function: Catalyzes the anti-1,4-elimination of the C-3 phosphate and the C-6 proR hydrogen from 5-enolpyruvylshikimate-3-phosphate (EPSP) to yield chorismate, which is the branch point compound that serves as the starting substrate for the three terminal pathways of aromatic amino acid biosynthesis. This reaction introduces a second double bond into the aromatic ring system.
  Evidence for the pathway: by sequence model

Pathway: chorismate biosynthesis (metabolic intermediate biosynthesis) in Shigella dysenteriae serotype 1 (strain Sd197).
